4-(Tert-butyl)-2,6-bis(1-phenylethyl)phenol induces pro-apoptotic activity
4-(Tert-butyl)-2,6-bis(1-phenylethyl)phenol induces pro-apoptotic activity. Jun Ho Kim, et al. Korean J Physiol Pharmacol. 2016 May;20(3):253-259. PMC4860367, Fig. 5

. Putative apoptosis-inducing pathway of KTH-13-t-Bu in cancer cells.

Candidate Homo sapiens genes, from OCR of the figure and alias matching: CASP5, BCL2, CASP8, CASP9, AKT1, CASP1, CASP12, CASP2, CASP3, CASP4, CASP10, CASP6, CASP7, CASP14, SRC, STAT3, AKT3, AKT2
